Representation of the diversity of the AP-1 family of TF
Transcription Factors in Prostate Cancer: Insights for Disease Development and Diagnostic and Therapeutic Approaches. Karla C. S. Silva, et al. Genes (Basel). 2024 Apr;15(4). PMC11050257, F3

Representation of the diversity of the AP-1 family of TF. (A) Members of the AP-1 family, including C-Jun, JunB, c-Fos, BATF, and C-Maf, share a conserved bZip (basic leucine zipper) domain and its activation. (B) External stimuli, including growth factors, TNFα, and cytokines, activate G proteins, initiating MEK1/MEK2, MKK3/MKK6, and MKK3/MKK6 cascades. These cascades culminate in the transcriptional activation of AP-1, a transcription factor that regulates various cellular processes, such as growth, cell migration, differentiation, and proliferation pathways

Possible Homo sapiens genes, matched automatically to the figure's text: JUNB, BATF, GRB2, CDC42, PAK1, ATF2, MEF2C
